A KEGG ortholog group

Name of this ortholog: small toxic protein IbsE
KEGG ortholog K19153
Symbol: ibsE

Genes in model organisms:
* Escherichia coli K-12 MG1655: ibsE
